Organism: Pseudomonas aeruginosa PAO1
Location: Cytoplasmic Membrane
General function: secretion, transmembrane transport, transport, protein secretion by the type I secretion system
Specific function: ATPase activity, coupled to transmembrane movement of substances, ATPase activity, protein transporter activity, ATP binding

Gene Ontology:
Component: integral component of membrane; type I protein secretion system complex
Function: ATPase activity, coupled to transmembrane movement of substances; ATPase activity; protein transporter activity; ATP binding
Process: secretion; transmembrane transport; transport; protein secretion by the type I secretion system

Protein: alkaline protease secretion protein AprD (aprD, PA1246)